Reaction: ADP aminohydrolase
KEGG reaction R00123

Equation:
ADP + H2O <=> IDP + Ammonia

Compounds:
- H2O (C00001, H2O)
- ADP (C00008, C10H15N5O10P2)
- Ammonia (C00014, NH3)
- IDP (C00104, C10H14N4O11P2)

Substrate-product pairs:
- ADP / IDP (RC00477)

Enzymes:
- adenosine-phosphate deaminase (EC 3.5.4.17)
- ADP deaminase (EC 3.5.4.7)

Cross-references:
- RHEA: 12744
